NF-kB activation through FADD/RIP-1 pathway mediated by caspase-8 and -10

Organism: Homo sapiens
Source: Reactome R-HSA-933543

Part of: DDX58/IFIH1-mediated induction of interferon-alpha/beta

Fas-AssociatedDeathDomain (FADD) and receptor interacting protein 1 (RIP1) are death domain containing molecules that interact with the C-terminal portion of MAVS (IPS-1) and induce NF-kB through interaction and activation of initiator caspases (caspase-8 and -10). Caspases are usually involved in apoptosis and inflammation but they also exhibit nonapoptotic functions. These nonapoptotic caspase functions involve prodomain-mediated activation of NF-kB. Processed caspases (caspase-8/10) encoding the DED (death effector domain) strongly activate NF-kB. The exact mechanism by which caspases mediate NF-kB activation is unclear, but the prodomains of caspase-8/10 may act as a scaffolding and allow the recruitment of the IKK complex in association with other signaling molecules.
References, PMID: 12884866, 16127453, 16618810, 16585540

Steps in order:

Reaction 1: MAVS interacts with RIPK1 and FADD
Receptor-interacting protein 1 (RIP1) and Fas-Associated Death Domain (FADD) are death domain (DD)-containing proteins. These proteins interact with MAVS (IPS-1) and activate NF-kB through interaction and activation of caspase-8 and caspase-10.
Inputs: viral dsRNA:IFIH1, viral dsRNA:K63polyUb-DDX58:MAVS [mitochondrial outer membrane] + RIPK1 [cytosol] + FADD [cytosol]
Outputs: viral dsRNA:IFIH1, viral dsRNA:K63polyUb-DDX58:MAVS:RIPK1:FADD [mitochondrial outer membrane]
Where:
  viral dsRNA:IFIH1, viral dsRNA:K63polyUb-DDX58:MAVS = complex of MAVS, dsRNA:RIG-I/MDA5
  dsRNA:RIG-I/MDA5 = any of viral dsRNA:IFIH1, 2xviral dsRNA:2xK63polyUb-DDX58:2xRNF135,TRIM25:2xATP
  viral dsRNA:IFIH1 = complex of IFIH1, MDA5 ligand
  MDA5 ligand = any of MV dsRNA intermediate form, FLUAV dsRNA Stranded, RSV dsRNA
  2xviral dsRNA:2xK63polyUb-DDX58:2xRNF135,TRIM25:2xATP = complex of 2 RNF135,TRIM25,TRIM4, 2 DDX58 ligand, 2 ATP, 2 Ub-RIG-I (RIGI)
  RNF135,TRIM25,TRIM4 = any of RNF135, TRIM25, TRIM4
  DDX58 ligand = any of FLUAV dsRNA Stranded, 5'-ppp poly-U/UC RNA variants, RV RNA
  Ub-RIG-I (RIGI): with ubiquitinylated lysine at 154, ubiquitinylated lysine at 164, ubiquitinylated lysine at 172
  viral dsRNA:IFIH1, viral dsRNA:K63polyUb-DDX58:MAVS:RIPK1:FADD = complex of viral dsRNA:IFIH1, viral dsRNA:K63polyUb-DDX58:MAVS, RIPK1, FADD
References, PMID: 16127453
Follows, from another pathway: RIG-I/MDA5 interacts with IPS-1 (in DDX58/IFIH1-mediated induction of interferon-alpha/beta)
Next: step 2

Reaction 2: Recruitment of caspase-8 and -10 to FADD complex
Caspase-8 (CASP8) and caspase-10 (CASP10) are involved in RIG-I (DDX58)/MDA5 (IFIH1)-dependent antiviral immune responses. Caspase-8/10 activation contributes to NF-kB activation in response to viral dsRNA.
Caspase-8/10 are synthesized as zymogens (procaspases), containing a large N-terminal prodomain with two death effector domains (DED), and a C-terminal catalytic subunit composed of small and a large domain separated by a smaller linker region. FADD plays a crucial role in the recruitment and activation of procaspase-8/10. The two DED domains of procaspase-8/10 interacts with DED domain of FADD.
Inputs: CASP8(1-479), CASP10(1-521) [cytosol] + viral dsRNA:IFIH1, viral dsRNA:K63polyUb-DDX58:MAVS:RIPK1:FADD [mitochondrial outer membrane]
Outputs: viral dsRNA:IFIH1, viral dsRNA:K63polyUb-DDX58:MAVS:RIPK1:FADD:CASP8(1-479), CASP10(1-521) [mitochondrial outer membrane]
Where:
  CASP8(1-479), CASP10(1-521) = any of CASP10(1-521), CASP8(1-479)
  viral dsRNA:IFIH1, viral dsRNA:K63polyUb-DDX58:MAVS:RIPK1:FADD:CASP8(1-479), CASP10(1-521) = complex of CASP8(1-479), CASP10(1-521), viral dsRNA:IFIH1, viral dsRNA:K63polyUb-DDX58:MAVS:RIPK1:FADD
References, PMID: 18761323, 12107169, 12884866, 11717445, 16618810, 16585540
Follows, from another pathway: TP53 stimulates CASP10 expression (in TP53 Regulates Transcription of Caspase Activators and Caspases)
Next: step 3

Reaction 3: Dimerzation of procaspase-8, procaspase-10
Procaspase-8/10 undergo dimerization and the subsequent conformational changes at the receptor complex results in the formation of catalytic active caspase dimers.
Inputs: CASP8(1-479), CASP10(1-521) [cytosol] + viral dsRNA:IFIH1, viral dsRNA:K63polyUb-DDX58:MAVS:RIPK1:FADD:CASP8(1-479), CASP10(1-521) [mitochondrial outer membrane]
Outputs: viral dsRNA:IFIH1, viral dsRNA:K63polyUb-DDX58:MAVS:RIPK1:FADD:2xCASP8(1-479), CASP10(1-521) [mitochondrial outer membrane]
Where:
  viral dsRNA:IFIH1, viral dsRNA:K63polyUb-DDX58:MAVS:RIPK1:FADD:2xCASP8(1-479), CASP10(1-521) = complex of viral dsRNA:IFIH1, viral dsRNA:K63polyUb-DDX58:MAVS:RIPK1:FADD, procaspase-8/10 dimer
  procaspase-8/10 dimer = any of procaspase-8 dimer, procaspase-10 dimer
  procaspase-8 dimer = complex of 2 CASP8(1-479)
  procaspase-10 dimer = complex of 2 CASP10(1-521)
References, PMID: 18761323, 12884866, 11717445, 16618810, 16585540
Follows, from another pathway: TP53 stimulates CASP10 expression (in TP53 Regulates Transcription of Caspase Activators and Caspases)
Next: step 4

Reaction 4: Processing of caspases
Processing of caspases is required for activation of downstream signaling and dsRNA stimulation inducese the processing of these caspases. The nonapoptotic caspase function of both caspase-8 and -10 does not require the protease activity and the DED-containing prodomains are sufficient for NF-kB activation.
Inputs: viral dsRNA:IFIH1, viral dsRNA:K63polyUb-DDX58:MAVS:RIPK1:FADD:2xCASP8(1-479), CASP10(1-521) [mitochondrial outer membrane]
Outputs: viral dsRNA:IFIH1, viral dsRNA:K63polyUb-DDX58:MAVS:RIPK1:FADD:2xCASP8(1-216), CASP10(1-219) [mitochondrial outer membrane] + 2 CASP8(385-479) [cytosol] + 2 CASP8(375-384) [cytosol] + 2 CASP8(217-374) [cytosol] + 2 CASP10(416-521) [cytosol] + 2 CASP10(220-415) [cytosol]
Catalyst: viral dsRNA:IFIH1, viral dsRNA:K63polyUb-DDX58:MAVS:RIPK1:FADD:2xCASP8(1-479), CASP10(1-521) [mitochondrial outer membrane], cysteine-type endopeptidase activity (active unit: procaspase-8/10 dimer) (EC 3.4.22.-)
Where:
  viral dsRNA:IFIH1, viral dsRNA:K63polyUb-DDX58:MAVS:RIPK1:FADD:2xCASP8(1-216), CASP10(1-219) = complex of viral dsRNA:IFIH1, viral dsRNA:K63polyUb-DDX58:MAVS:RIPK1:FADD:CASP8(1-216), CASP10(1-219), Casp-8/10 prodomain
  viral dsRNA:IFIH1, viral dsRNA:K63polyUb-DDX58:MAVS:RIPK1:FADD:CASP8(1-216), CASP10(1-219) = complex of Casp-8/10 prodomain, viral dsRNA:IFIH1, viral dsRNA:K63polyUb-DDX58:MAVS:RIPK1:FADD
  Casp-8/10 prodomain = any of CASP8(1-216), CASP10(1-219)
References, PMID: 18761323, 12884866, 11717445, 16618810, 16585540
Next: step 5

Reaction 5: Recruitment of IKK complex
The molecular mechanisms by which caspase-8/10 attribute to NF-kB signaling is unclear. Caspase-8 might act as a scaffolding protein by bringing the IKK-complex in close proximity to its activator TAK1. The prodomain of Caspase-8 could interact with IKK2 in the IKK complex whereas the protease homology domain failed to do so. These results indicate that the interaction of the DEDs-containing prodomain of caspase-8 with the IKKs may be crucial for the NF-kB induction by caspase-8.
Inputs: CHUK:IKBKB:IKBKG [cytosol] + viral dsRNA:RIG-I/MDA5:TRAF2/TRAF6:IPS-1:RIP-1/FADD:Casp-8/10 prodomain [mitochondrial outer membrane]
Outputs: dsRNA:RIG-I/MDA5:TRAF2/TRAF6:IPS-1:RIP-1/FADD:Casp-8/10 prodomain:IKK complex [mitochondrial outer membrane]
Where:
  CHUK:IKBKB:IKBKG = complex of CHUK, IKBKG, IKBKB
  viral dsRNA:RIG-I/MDA5:TRAF2/TRAF6:IPS-1:RIP-1/FADD:Casp-8/10 prodomain = complex of dsRNA:RIG-I/MDA5, IPS-1:RIP-1/FADD:Casp-8/10 prodomain
  IPS-1:RIP-1/FADD:Casp-8/10 prodomain = complex of FADD:Casp-8/10 prodomain, MAVS, RIPK1
  FADD:Casp-8/10 prodomain = complex of Casp-8/10 prodomain, FADD
  dsRNA:RIG-I/MDA5:TRAF2/TRAF6:IPS-1:RIP-1/FADD:Casp-8/10 prodomain:IKK complex = complex of CHUK:IKBKB:IKBKG, viral dsRNA:RIG-I/MDA5:TRAF2/TRAF6:IPS-1:RIP-1/FADD:Casp-8/10 prodomain
References, PMID: 12884866, 11002417

Members (13): CASP10, CASP8, CHUK, FADD, IFIH1, IKBKB, IKBKG, MAVS, RIGI, RIPK1, RNF135, TRIM25, TRIM4